# N-Citryputrescine + Citrate + ATP <=> Rhizoferrin + Diphosphate + AMP
KEGG reaction R13587

[Equation]
N-Citryputrescine + Citrate + ATP <=> Rhizoferrin + Diphosphate + AMP
